Text mining of the figure suggests these Homo sapiens genes: LRP6, LRP5, APC, SIRT7, SMAD4, SMAD2, SMAD3, CTNNB1, PCAT29, ANGPTL4, CXCL8, GSK3B

Caption: An overview of resveratrol-mediated targeting of multiple signaling pathways. (A) TGF/SMAD signaling pathway regulation by resveratrol; (B) WNT/Catenin pathway regulation by resveratrol; (C) Resveratrol increases negative regulators of STAT signaling (SHP-2, PIAS, and PTP) and inhibits JAK-mediated STAT phosphorylation. STAT3 transcriptionally upregulates miR-21, and targets the tumor suppressor gene PCAT29.
Paper: Regulation of Cell Signaling Pathways and miRNAs by Resveratrol in Different Cancers. Ammad Ahmad Farooqi, et al. Int J Mol Sci. 2018 Mar;19(3):652. PMC5877513, F3
Pathway figure: An overview of resveratrol-mediated targeting of multiple signaling pathways
